# Fur regulon

Organism: Thermotoga petrophila RKU-1
Source: RegPrecise 3
Regulator type: Transcription factor
Regulation mode: repressor
Size: 8 genes in 4 operons
Method: comparative genomics reconstruction; positions are relative to the first gene's start codon

Regulated operons:
Operon bcp
  Site: ATTGAGAATTAGTTTCAAC at -37 (score 6)
  bcp (Tpet_0537): bacterioferritin comigratory protein
Operon feoA-feoB-TM0052-TM0053-TM0054
  Site: TTTGAGAATCATTCTCAAA at -35 (score 6.4)
  feoA (Tpet_0874): ferrous iron transport protein A
  feoB (Tpet_0873): ferrous iron transport protein B
  TM0052 (Tpet_0872): hypothetical protein
  TM0053 (Tpet_0871): alpha/beta hydrolase fold protein
  TM0054 (Tpet_0870): hypothetical protein
Operon TM0180
  Site: TTTGAGAAACAATTTCAAA at -51 (score 5.4)
  TM0180 (Tpet_0744): hypothetical protein
Operon tdxH
  Site: ATTGAGAATGGATATCAAA at -57 (score 5.6)
  tdxH (Tpet_0121): peroxiredoxin

Biological process: Iron homeostasis
Effector: Iron ion, (Fe2+)
Regulator family: FUR
Regulator locus tag: Tpet_1064
Regulog: Fur - Thermotogales
